Reaction: 10-deoxymethymycin (MNXM1363803) + 4 a reduced ferredoxin [iron-sulfur] cluster (MNXM169) + 4 H(+) (MNXM1) + 2 O2 (MNXM735438) = novamethymycin (MNXM146299) + 4 an oxidized ferredoxin [iron-sulfur] cluster (MNXM178) + 2 H2O (WATER)
Mass and charge balanced.

The same reaction in each source database:
- KEGG: 10-Deoxymethymycin + 4 Reduced ferredoxin + 4 H+ + 2 Oxygen <=> Novamethymycin + 4 Oxidized ferredoxin + 2 H2O

Names: 10-deoxymethymycin,reduced ferredoxin:oxygen oxidoreductase (novamethymycin-forming); pikromycin synthase
EC numbers: 1.14.15.33 (pikromycin synthase)
Source identifiers: KEGG R10628
MetaNetX MNXR113952
